Glycan: (Gal)3 (GlcNAc)5 (LFuc)1 (Man)3 (Neu5Ac)3
KEGG glycan G04584

## Properties
  Mass: 3026.8
  Composition: (Gal)3 (GlcNAc)5 (LFuc)1 (Man)3 (Neu5Ac)3

## Cross-references
  CCSD
  GlyTouCan: G97185IQ
  JCGGDB: JCGG-STR011059
